Organism: Streptococcus pneumoniae serotype 4 (strain ATCC BAA-334 / TIGR4)

Sub-pathway: L-seryl-tRNA(Sec) from L-serine and tRNA(Sec)
Step 1 of 1: Serine--tRNA ligase, gene serS (SP_0411), UniProt Q97SG0, EC 6.1.1.11
  tRNA(Ser) + L-serine + ATP = L-seryl-tRNA(Ser) + AMP + diphosphate + H(+) [RHEA:12292]
  tRNA(Sec) + L-serine + ATP = L-seryl-tRNA(Sec) + AMP + diphosphate + H(+) [RHEA:42580]
  Location: Cytoplasm
  Evidence for the pathway: by sequence model

Pathway: selenocysteinyl-tRNA(Sec) biosynthesis (aminoacyl-trna biosynthesis) in Streptococcus pneumoniae serotype 4 (strain ATCC BAA-334 / TIGR4).
